# Thyroid hormone biosynthesis, tyrosine => triiodothyronine/thyroxine
KEGG module M00043
Class: Pathway modules > Amino acid metabolism > Aromatic amino acid metabolism

Reaction steps
1. L-Tyrosine => 3-Iodo-L-tyrosine. Hydroiodic acid + 3-Iodo-L-tyrosine <=> Iodine + L-Tyrosine (R03539, EC 1.11.1.8); catalysed by thyroid peroxidase (TPO, K00431). Genes: human TPO.
2. 3-Iodo-L-tyrosine => 3,5-Diiodo-L-tyrosine. Hydroiodic acid + 3,5-Diiodo-L-tyrosine <=> 3-Iodo-L-tyrosine + Iodine (R03973, EC 1.11.1.8); catalysed by thyroid peroxidase (TPO, K00431). Genes: human TPO.
3. 3,5-Diiodo-L-tyrosine => Triiodothyronine. 3-Iodo-L-tyrosine + 3,5-Diiodo-L-tyrosine + Hydrogen peroxide <=> Triiodothyronine + Dehydroalanine + 2 H2O (R03953, EC 1.11.1.8); catalysed by thyroid peroxidase (TPO, K00431). Genes: human TPO.
4. From the product of step 2: 3,5-Diiodo-L-tyrosine => Thyroxine. 2 3,5-Diiodo-L-tyrosine + Hydrogen peroxide <=> Thyroxine + Dehydroalanine + 2 H2O (R03208, EC 1.11.1.8); catalysed by thyroid peroxidase (TPO, K00431). Genes: human TPO.

Required orthologs, block by block
1. thyroid peroxidase (TPO, K00431)

Logical definition
K00431

Organisms with the complete set
* 480 genomes: Animals 479, Bacteria 1
* Including Homo sapiens (human), Mus musculus (house mouse)

Pathways
* Tyrosine metabolism (map00350)
* Metabolic pathways (map01100)
